Organism: Mus musculus
Source: TRRUST v2
Content: regulatory links found by sentence-based text mining and checked by hand

Targets, direction not stated (1):
- Thbd (thrombomodulin): PMID 17848551

Transcription factor: Arntl2 (basic helix-loop-helix ARNT like 2)
